A drug

## Properties
  Formula: C7H10O6S3
  Exact mass: 285.9640
  Mol weight: 286.35

## Efficacy
  Antibacterial, Antiseptic

This drug is Ritiometan (INN).
KEGG drug D07375

## Classification
  Anatomical Therapeutic Chemical (ATC) classification > R RESPIRATORY SYSTEM > R01 NASAL PREPARATIONS > R01A DECONGESTANTS AND OTHER NASAL PREPARATIONS FOR TOPICAL USE > R01AX Other nasal preparations > R01AX05 Ritiometan

## Comment
  ATC code: R01AX05

## Cross-references
  CAS: 34914-39-1
  PubChem: 51091711
  LigandBox: D07375
  NIKKAJI: J33.169D
